Causal activity model. Organism: Danio rerio.

1. activity of opn4.1 [mutant phenotype: PMID 35233929]
   occurs in: epiphysis [PMID 35233929]
   is causally upstream of or within regulation of locomotor rhythm [genetic interaction, mutant phenotype: PMID 35233929]
2. activity of opn4xb [mutant phenotype: PMID 35233929]
   occurs in: epiphysis [PMID 35233929]
   is causally upstream of or within regulation of locomotor rhythm [genetic interaction, mutant phenotype: PMID 35233929]

Gene products: opn4.1, opn4xb

Model: regulation of locomotor rhythm enabled by opn4.1, opn4xb Drer